MARCHF8
Type: protein
Organism: Homo sapiens
Identifier: Q5T0T0
Protein name: E3 ubiquitin-protein ligase MARCHF8

Curated causal relations that act on it:
- Ub:E2 (complex: E2 conjugating enzyme, Ubiquitin) up-regulates the activity of MARCHF8 by ubiquitination.
  Evidence (PMID 34199813; Homo sapiens): The ubiquitination process is mediated sequentially by three classes of enzymes consisting of a Ub-activating enzyme E1, a Ub-conjugating enzyme E2, and a Ub ligase E3. Ub is first activated by E1 in an adenosine 5′-triphosphate (ATP)-dependent manner t